BCH 1393
Homo sapiens, Comparative Toxicogenomics Database, MeSH C108181

BCH 1393 results in increased expression of mRNA:
- IFNG, IL2 (PMID 17827067)

BCH 1393 results in increased expression of protein:
- IFNG, IL2 (PMID 17827067)
